# LIG3-LIG4-PARP1-PARP3(short)-XRCC5-XRCC6 complex

Organism: Homo sapiens
Source: CORUM
Cell line: HeLa cells; COS-7 cells, transiently expressing FLAG-hPARP-3short
Purification: anti tag coimmunoprecipitation; pull down
Reference: PMID 16924674

Both PARP3 isoforms are in complex with components of the DNA damage repair machinery.

Subunits (7):
- XRCC5 (X-ray repair cross complementing 5): X-ray repair cross-complementing protein 5
- LIG4 (DNA ligase 4): DNA ligase 4
- XRCC6 (X-ray repair cross complementing 6): X-ray repair cross-complementing protein 6
- PARP3 (poly(ADP-ribose) polymerase family member 3): Protein mono-ADP-ribosyltransferase PARP3
- LIG3 (DNA ligase 3): DNA ligase 3
- PRKDC (protein kinase, DNA-activated, catalytic subunit): DNA-dependent protein kinase catalytic subunit
- PARP1 (poly(ADP-ribose) polymerase 1): Poly [ADP-ribose] polymerase 1

Functions: nucleus; double-strand break repair via nonhomologous end joining; regulation of DNA-templated transcription; DNA damage response; regulation of gene expression
